A KEGG ortholog group

[Functional classification]
- KEGG Orthology (KO) > Not Included in Pathway or Brite > Unclassified: metabolism > Enzymes with EC numbers
- Enzymes > 1. Oxidoreductases > 1.1  Acting on the CH-OH group of donors > 1.1.98  With other, known, physiological acceptors > 1.1.98.4  F420H2:quinone oxidoreductase

The ortholog described above: F420H2:quinone oxidoreductase subunit N
KEGG ortholog K22181
Symbol: fqoN
EC: 1.1.98.4

[Cross-references]
- COG: COG1007
- GO: 0052755

[References]
- Bruggemann H et al. Structure of the F420H2:quinone oxidoreductase of Archaeoglobus fulgidus identification and overproduction of the F420H2-oxidizing subunit. Eur J Biochem 267:5810-4 (2000) doi:10.1046/j.1432-1327.2000.01657.x
